Reaction: succinate semialdehyde (MNXM172) + pyruvate (MNXM23) = 4-Hydroxy-2-ketopimelate (MNXM730268)
Not balanced or not checked.

The same reaction in each source database:
- BiGG: Pyruvate + Succinic semialdehyde = 4-Hydroxy-2-ketopimelate

Names: 4h2kpi Lyase; 4-hydroxy-2-oxoheptanedioate aldolase
EC numbers: 4.1.2.52 (4-hydroxy-2-oxoheptanedioate aldolase)
Source identifiers: BiGG 4H2KPILY
MetaNetX MNXR151146
